Relations of Homo sapiens ATP5MK in Comparative Toxicogenomics Database, through Pathway Commons
This database curates links between chemicals and genes. Its gene-to-gene pairs are inferred by rule, often only because both genes are linked to the same chemical, so the cited papers may not show a direct effect.

ATP5MK has its state changed by AQP7 [PMID 11972053, 32406909]; AQP9 [PMID 11972053, 19341753, 32406909]; AS3MT [PMID 28537708, 32406909]; CTSL [PMID 23968587, 32406909]; GSTO1 [PMID 16930657, 32406909]; PNP [PMID 12928150, 19248796, 32406909]; SLCO1B1 [PMID 16479312, 32406909].
ATP5MK is affected by 17beta-estradiol [PMID 23019147, 35192832]; CGP 52608 [PMID 28238834]; Copper [PMID 24690739]; Delta(9)-tetrahydrocannabinol [PMID 18454173]; Lactic Acid [PMID 30851411]; arsenite(3-) [PMID 32406909]; azoxystrobin [PMID 33512557]; bisphenol A [PMID 30903817, 37567409]; cadmium atom [PMID 35301059]; cisplatin [PMID 27392435]; dicrotophos [PMID 28302478]; disulfiram [PMID 24690739]; doxorubicin [PMID 29385562, 29803840]; hydrogen peroxide [PMID 21179406]; ivermectin [PMID 32959892]; phenobarbital [PMID 19159669]; pyrimidifen [PMID 33512557]; sodium arsenite [PMID 28595984, 34032870].
ATP5MK is in a complex with G3BP1; RORA.